CDK5
Organism: Homo sapiens

Complexes listed under this subunit:
1. CDK5 x2 [PDB; PDB:4au8]
2. Cdk5-c-Abl-Cables complex: ABL1, CDK5, CABLES1 [Compleat; PMID 10896159]
3. Cdk5-Cdk5r1-Pctk1 complex: CDK5, CDK16, CDK17, CDK5R1 [Compleat; PMID 12084709]
4. HT_SC_Cluster84: CDK14, CDK5, CDK16, CDK17, CDK18, ASZ1, CDK15, CNPPD1, GPCPD1 [Compleat]
5. Pho85p/Pho80p complex: CDK14, CDK5, CDK16, CDK17, CDK18, CDK15, CNPPD1 [Compleat; PMID 9032248]
6. Pho85p/Pcl1p complex: CDK14, CDK5, CDK16, CDK17, CDK18, CCNYL1, CCNY, CDK15 [Compleat; PMID 9032248]
7. Cyclin-dependent protein kinase 5 holoenzyme complex, p39 variant: CDK5, CDK5R2 [ComplexPortal; PMID 18507738, 14755292]
8. CDK5/CDK5R1: CDK5 x2, CDK5R1 x2 [Compleat, ComplexPortal, PDB, SIGNOR; PMID 18507738, 14755292, 17295212, 16039528; PDB:7vdp, PDB:3o0g, PDB:1h4l, PDB:1ung, PDB:1unh, PDB:7vdq, PDB:7vdr, PDB:1unl]